dADP
KEGG compound C00206
Also called: 2'-Deoxyadenosine 5'-diphosphate

Properties
* Formula: C10H15N5O9P2
* Exact mass: 411.0345
* Mol weight: 411.20

Reactions
* ATP + dADP <=> ADP + dATP (R01137, EC 2.7.4.6)
* dATP + Pyruvate <=> dADP + Phosphoenolpyruvate (R01138, EC 2.7.1.40)
* dATP + D-Glucose <=> dADP + D-Glucose 6-phosphate (R01139, EC 2.7.1.1)
* dATP + D-Fructose <=> dADP + D-Fructose 6-phosphate (R01140, EC 2.7.1.1)
* dATP + D-Mannose <=> dADP + D-Mannose 6-phosphate (R01330, EC 2.7.1.1)
* ATP + dAMP <=> ADP + dADP (R01547, EC 2.7.4.11, 2.7.4.3)
* dATP + D-Glucosamine <=> dADP + D-Glucosamine 6-phosphate (R01965, EC 2.7.1.1)
* dADP + Thioredoxin disulfide + H2O <=> Thioredoxin + ADP (R02017, EC 1.17.4.1)
* dATP + D-Hexose <=> dADP + D-Hexose 6-phosphate (R02850, EC 2.7.1.1)
* dATP + D-Sorbitol <=> dADP + Sorbitol 6-phosphate (R02868, EC 2.7.1.1)

Pathways
* Purine metabolism (map00230)
* Metabolic pathways (map01100)
* Nucleotide metabolism (map01232)

Modules
* Deoxyribonucleotide biosynthesis, ADP/GDP/CDP/UDP => dATP/dGTP/dCTP/dUTP (M00053)

Classification
* Compounds with biological roles > Nucleic acids > Nucleotides > Deoxyribonucleotides

Cross-references
* CAS: 2793-06-8
* PubChem: 3506
* PDB-CCD: DAT[PDBj]
* NIKKAJI: J247.700I
